# LiuR regulon

Organism: Burkholderia phymatum STM815
Source: RegPrecise 3
Regulator type: Transcription factor
Regulation mode: repressor
Size: 12 genes in 3 operons
Method: comparative genomics reconstruction; positions are relative to the first gene's start codon

Regulated operons:
Operon liuR-aceK-cah-ivdA-Bphy_0177-ivdC-Bphy_0175
  Site: GTTGACGATAACGTAAAC at -101 (score 6)
  liuR (Bphy_0181): Predicted transcriptional regulator LiuR of leucine degradation pathway, MerR family
  aceK (Bphy_0180): Isocitrate dehydrogenase phosphatase (EC 2.7.11.5)/kinase (EC 3.1.3.-)
  cah (Bphy_0179): Carbonic anhydrase (EC 4.2.1.1)
  ivdA (Bphy_0178): Acetyl-CoA C-acyltransferase (EC 2.3.1.16)
  Bphy_0177: Dehydrogenases with different specificities (related to short-chain alcohol dehydrogenases)
  ivdC (Bphy_0176): Isovaleryl-CoA dehydrogenase (EC 1.3.99.10)
  Bphy_0175: hypothetical protein
Operon liuA-liuB-liuC-liuD
  Site: ATTGACGCATACGTCAAT at -187 (score 5.6)
  liuA (Bphy_3562): Isovaleryl-CoA dehydrogenase (EC 1.3.99.10); Acyl-CoA dehydrogenase, short-chain specific (EC 1.3.99.2)
  liuB (Bphy_3561): Methylcrotonyl-CoA carboxylase carboxyl transferase subunit (EC 6.4.1.4)
  liuC (Bphy_3560): Methylglutaconyl-CoA hydratase (EC 4.2.1.18)
  liuD (Bphy_3559): Methylcrotonyl-CoA carboxylase biotin-containing subunit (EC 6.4.1.4)
Operon aacS
  Site: CTTGACGTTTACGGAAAG at -153 (score 5.4)
  aacS (Bphy_3025): Acetoacetyl-CoA synthetase [leucine] (EC 6.2.1.16)

Biological process: Branched-chain amino acid degradation
Regulator family: MerR
Regulator locus tag: Bphy_0181
Regulog: LiuR - Burkholderia
